Relations of Homo sapiens IFNL2 in Comparative Toxicogenomics Database, through Pathway Commons
Gene-to-gene relations here were derived automatically, often by joining two papers through a shared chemical. They need not mean that one gene acts on the other.

IFNL2 is affected by 2-Hydroxy-6-(8,11,14-pentadecatrienyl)benzoic acid [PMID 37611859]; 4,4'-sulfonyldiphenol [PMID 31601247]; 5'-S-methyl-5'-thioadenosine [PMID 37611859]; CGP 52608 [PMID 28238834]; GW 6471 [PMID 37611859]; GW 9662 [PMID 37611859]; Resveratrol [PMID 23557933]; aripiprazole [PMID 31476115]; bis(2-ethylhexyl) phthalate [PMID 37611859]; cadmium atom [PMID 35301059]; mono(2-ethylhexyl) phthalate [PMID 37611859]; ozone [PMID 31476115]; valproic acid [PMID 29154799].
IFNL2 is in a complex with RORA.